SynGO synapse annotation of Cacna1c
Organism: Rattus norvegicus
Type: Gene Ontology causal activity model
Rationale: Developed an antibody against the pore forming subunit of Cav1.2 that was used in light and electron microscopy of fixed and stained rat brain sections. Fig. 1 shows characterization and validation of antibody specificity. Immunoreactivity against the Cav1.2 pore-forming subunit (Cav1.2-IR) was observed in both myelinated and unmyelinated axons. Within labeled axons, Cav1.2-IR was either clustered or filled the intracellular space (Fig. 5A). Axon terminals were also labeled, especially in CA1 stratum radiatum (Fig. 5B) and dentate gyrus (DG) stratum moleculare and least in CA3 stratum lucidum (Table 1). A majority of the labeled axon terminals formed asymmetric synapses. Cav1.2-IR was also observed in a large fraction of mossy fiber terminals in CA3 stratum lucidum and DG central hilus (Table 1), which generally formed asymmetric contacts with unlabeled dendrites (Fig. 5C,D). In these terminals, Cav1.2-IR formed clusters along the plasma membrane at synaptic and nonsynaptic sites but was also detected near nonsynaptic junctions with unlabeled dendrites resembling puncta adherentia. 21/6/2017 Pim - I regard the predominant intracellular localization of Cav21 in these preparation as reflecting a non-canonical localization for this protein (protein synthesis, inactive pool) and I refrain from annotation of this localization.. Experimental description: The brains of adult male Sprague-Dawley rats (2 months old) were fixed and cut into coronal sections with a vibrating microtome. Mutant mice with targeted inactivation of Cav1.2 expression in the hippocampus (Cav1.2HCKO) were used in antibody verification.

Annotated activities:
1. activity of Cacna1c [electron microscopy, immunodetection assay: PMID 18067152]
   occurs in: presynaptic membrane (part of glutamatergic synapse (part of hippocampal formation)) [PMID 18067152]

Gene products: Cacna1c